Pathway: tRNA-queuosine biosynthesis
Organism: Escherichia coli O127:H6 (strain E2348/69 / EPEC)

Class: tRNA modification

Member: S-adenosylmethionine:tRNA ribosyltransferase-isomerase, gene queA (E2348C_0340), UniProt B7UJM8, EC 2.4.99.17
  7-aminomethyl-7-carbaguanosine(34) in tRNA + S-adenosyl-L-methionine = epoxyqueuosine(34) in tRNA + adenine + L-methionine + 2 H(+) [RHEA:32155]
  Location: Cytoplasm
  Function: Transfers and isomerizes the ribose moiety from AdoMet to the 7-aminomethyl group of 7-deazaguanine (preQ1-tRNA) to give epoxyqueuosine (oQ-tRNA).
  Evidence for the pathway: by sequence model
Member: NADPH-dependent 7-cyano-7-deazaguanine reductase, gene queF (E2348C_3061), UniProt B7UHL0, EC 1.7.1.13
  7-aminomethyl-7-carbaguanine + 2 NADP(+) = 7-cyano-7-carbaguanine + 2 NADPH + 3 H(+) [RHEA:13409]
  Location: Cytoplasm
  Evidence for the pathway: by sequence model
Member: Queuine tRNA-ribosyltransferase, gene tgt (E2348C_0341), UniProt B7UJM9, EC 2.4.2.29
  7-aminomethyl-7-carbaguanine + guanosine(34) in tRNA = 7-aminomethyl-7-carbaguanosine(34) in tRNA + guanine [RHEA:24104]
  Cofactors: Zn(2+)
  Evidence for the pathway: by sequence model
